MetaCyc pathway: D-glucuronate degradation II

7 reactions in ModelSEED biochemistry, ordered through shared intermediates.

1. rxn16285 | D-glucuronate:NAD+ 1-oxidoreductase | H2O + NAD + beta-D-Glucuronic acid <=> NADH + 2 H+ + Glucarate | EC 1.1.1.-, 1.1.1.203; dG'0 -6.9 +/- 0.5 kcal/mol (eQuilibrator)
2. rxn21788 | D-glucuronate dehydrogenase | H2O + NAD + GLUCURONATE => NADH + 2 H+ + Glucarate | EC 1.1.1.-; dG'0 -8.9 +/- 0.4 kcal/mol (eQuilibrator)
3. rxn43934 | D-glucuronate dehydrogenase | NAD + beta-D-Glucuronic acid <=> NADH + H+ + 1,5-glucarolactone | EC 1.1.1.203; dG'0 -2.2 +/- 0.5 kcal/mol (eQuilibrator)
4. rxn43756 | unnamed reaction | 1,5-glucarolactone <=> 1,4-glucarolactone | dG'0 1.6 +/- 0.2 kcal/mol (eQuilibrator)
5. rxn42742 | unnamed reaction | 1,4-glucarolactone => H+ + 5-Dehydro-4-deoxy-D-glucarate | EC 5.5.1.27; dG'0 -14.9 +/- 0.5 kcal/mol (eQuilibrator)
6. rxn01634 | 5-Dehydro-4-deoxy-D-glucarate hydro-lyase (decarboxylating) | H+ + 5-Dehydro-4-deoxy-D-glucarate => H2O + CO2 + 2,5-Dioxopentanoate | EC 4.2.1.41; dG'0 -12.3 +/- 1.3 kcal/mol (Group contribution)
7. rxn00196 | 2,5-dioxopentanoate:NADP+ 5-oxidoreductase | H2O + NADP + 2,5-Dioxopentanoate => NADPH + 2-Oxoglutarate + 2 H+ | EC 1.2.1.26, 1.2.1.3; dG'0 -9.2 +/- 0.6 kcal/mol (eQuilibrator)

Classes: D-Glucuronate Degradation; Sugar Acid Degradation; Sugar Derivative Degradation; Carboxylate Degradation; Secondary Metabolite Degradation; Degradation/Utilization/Assimilation

Contained in: superpathway of microbial D-galacturonate and D-glucuronate degradation